MNXR105614: Y+LAT2 Utilized transport

Reaction: L-alanine (MNXM1105732) [side 1] + Na(+) (MNXM27) [side 2] + glycine (MNXM29) [side 2] = L-alanine (MNXM1105732) [side 2] + Na(+) (MNXM27) [side 1] + glycine (MNXM29) [side 1]
Mass and charge balanced. Transport between compartments.
Compounds:
- L-alanine (MNXM1105732; chebi:57972), C3H7NO2, charge 0, SMILES C[C@H]([NH3+])C(=O)[O-]
- Na(+) (MNXM27; chebi:29101), Na, charge 1, SMILES [Na+]
- glycine (MNXM29; chebi:57305), C2H5NO2, charge 0, SMILES [NH3+]CC(=O)[O-]

The same reaction in each source database:
- BiGG r1672 (Y+LAT2 Utilized transport): Glycine [cytosol] + Sodium [cytosol] + L-Alanine [extracellular] = L-Alanine [cytosol] + Glycine [extracellular] + Sodium [extracellular]
- VMH r1672: Sodium [extracellular] + L-alanine [cytosol] + Glycine [extracellular] => Sodium [cytosol] + L-alanine [extracellular] + Glycine [cytosol]
